Causal activity model. Organism: Homo sapiens.

1. nuclear receptor activity, enabled by ESR1 [PMID 15831516, PMID 9338790]
   occurs in: chromatin [PMID 15831516]
   part of: estrogen receptor signaling pathway [PMID 15831516, PMID 9338790]
   small-molecule activator (+): 17beta-estradiol
   directly positively regulates (+) step 2 (NCOA1 transcription coactivator activity) [PMID 15831516, PMID 9338790]

2. transcription coactivator activity, enabled by NCOA1 [PMID 15919756]
   occurs in: chromatin [PMID 15831516]
   part of: estrogen receptor signaling pathway [PMID 7481822]

Gene products: ESR1, NCOA1

Model: 17beta-estradiol binds and activates ESR1 nuclear receptor (human).